Model Exported from COBRA Toolbox (BioModels MODEL2408040004): Citrate cycle
Organism: an unnamed organism
9 reactions and 8 genes.

- (S)-Malate ⇌ H2O + Fumarate in the cytoplasm. TCA1 (EC 4.2.1.2), encoded by COBRAProtein74 [MELS_1632].
- 2 NADH + Oxidized ferredoxin + Fumarate ⇌ Hydron + 2 NAD+ + Reduced ferredoxin + Succinate in the cytoplasm. TCA2 (EC 1.3.99.1), encoded by COBRAProtein75 [MELS_0011].
- NAD+ + Isocitrate ⇌ Carbon dioxide + Hydron + NADH + 2-Oxoglutarate in the cytoplasm. TCA5 (EC 1.1.1.41), encoded by COBRAProtein77 [MELS_0492].
- 2 Oxidized ferredoxin + Coenzyme A + 2-Oxoglutarate → Carbon dioxide + 2 Hydron + 2 Reduced ferredoxin + Succinyl-CoA in the cytoplasm. TCA7, no gene assigned.
- (S)-Malate + NAD+ ⇌ Hydron + NADH + Oxaloacetate in the cytoplasm. TCA10 (EC 1.1.1.37), encoded by COBRAProtein36 [MELS_0027].
- H2O + Acetyl-CoA + Oxaloacetate ⇌ Coenzyme A + Citrate in the cytoplasm. TCA6 (EC 2.3.3.1), encoded by COBRAProtein78 [MELS_0491].
- Citrate ⇌ Isocitrate in the cytoplasm. TCA4 (EC 4.2.1.3), encoded by COBRAProtein76 [MELS_0490].
- (S)-Malate + NAD+ → Pyruvate + Carbon dioxide + Hydron + NADH in the cytoplasm. TCA9 (EC 1.1.1.38), encoded by COBRAProtein81 [MELS_2159].
- Adenosine 5'-triphosphate + Pyruvate + Bicarbonate → Adenosine 5'-diphosphate + Orthophosphate + Oxaloacetate in the cytoplasm. PYR1 (EC 6.4.1.1), encoded by COBRAProtein111 [MELS_0013].